Pathway: glycolysis
Organism: Rhizobium leguminosarum bv. trifolii (strain WSM2304)

Class: Carbohydrate degradation

Sub-pathway: D-glyceraldehyde 3-phosphate and glycerone phosphate from D-glucose
Step 2 of 4: Glucose-6-phosphate isomerase, gene pgi (Rleg2_0137), UniProt B5ZNS9, EC 5.3.1.9
  alpha-D-glucose 6-phosphate = beta-D-fructose 6-phosphate [RHEA:11816]
  Location: Cytoplasm
  Function: Catalyzes the reversible isomerization of glucose-6-phosphate to fructose-6-phosphate.
  Evidence for the pathway: by sequence model

Sub-pathway: pyruvate from D-glyceraldehyde 3-phosphate
Step 2 of 5: Phosphoglycerate kinase, gene pgk (Rleg2_3241), UniProt B5ZPA0, EC 2.7.2.3
  (2R)-3-phosphoglycerate + ATP = (2R)-3-phospho-glyceroyl phosphate + ADP [RHEA:14801]
  Location: Cytoplasm
  Evidence for the pathway: by sequence model
Step 3 of 5: 2,3-bisphosphoglycerate-dependent phosphoglycerate mutase, gene gpmA (Rleg2_4126), UniProt B5ZWT2, EC 5.4.2.11
  (2R)-2-phosphoglycerate = (2R)-3-phosphoglycerate [RHEA:15901]
  Function: Catalyzes the interconversion of 2-phosphoglycerate and 3-phosphoglycerate.
  Evidence for the pathway: by sequence model
Step 4 of 5: Enolase, gene eno (Rleg2_1601), UniProt B5ZNA1, EC 4.2.1.11
  (2R)-2-phosphoglycerate = phosphoenolpyruvate + H2O [RHEA:10164]
  Cofactors: Mg(2+)
  Location: Cytoplasm. Secreted. Cell surface
  Function: Catalyzes the reversible conversion of 2-phosphoglycerate (2-PG) into phosphoenolpyruvate (PEP). It is essential for the degradation of carbohydrates via glycolysis.
  Evidence for the pathway: by sequence model
